Ligand: yohimbine
Type: natural product, approved drug

Targets:
5-HT1A receptor [HTR1A] (antagonist; pKi 7.3; human; PMID 10611634)
5-HT1B receptor [HTR1B] (antagonist; pKi 6.8-7.6; human; PMID 10611634, 1565658)
5-HT1B receptor [Htr1b] (antagonist; pKi 8.3; mouse; PMID 1557407)
5-HT1D receptor [HTR1D] (antagonist; pKi 7.2-7.7; human; PMID 10611634, 1565658, 8967979, 1652050)
5-ht1e receptor [HTR1E] (antagonist; pKi 5.9; human; PMID 8380639)
5-HT1F receptor [HTR1F] (antagonist; pKi 7.0; human; PMID 8380639)
5-HT1F receptor [Htr1f] (antagonist; pIC50 6.2; rat; PMID 8384716)
5-HT2B receptor [Htr2b] (antagonist; pKi 7.3; rat; PMID 8450835)
5-HT2B receptor [HTR2B] (antagonist; pKi 7.4-7.9; human; PMID 8078486, 9459568, 10455251)
5-HT5A receptor [Htr5a] (antagonist; pKi 4.9-6.0; mouse; PMID 8450829, 8549774)
5-HT5A receptor [HTR5A] (antagonist; pKi 5.3; human; PMID 7988681)
5-HT7 receptor [HTR7] (antagonist; pKi 5.6; human; PMID 8226867)
α2A-adrenoceptor [ADRA2A] (antagonist, non-selective; pKi 8.4-8.7; human; PMID 7996470, 1353247, 7908642, 35224877)
α2B-adrenoceptor [ADRA2B] (antagonist, non-selective; pKi 7.7-8.4; human; PMID 7996470, 1353247, 7908642, 35224877)
α2C-adrenoceptor [ADRA2C] (antagonist, non-selective; pKi 8.0-8.8; human; PMID 7996470, 1353247, 7908642, 35224877)
α2C-adrenoceptor [ADRA2C] (antagonist; pIC50 6.5-8.2; human; PMID 25080296)
TAS2R2 [TAS2R2] (agonist; human; PMID 28333344)